Pathway figure: Sythetic pathway for GDP-fucose
Paper: FUT8 Alpha-(1,6)-Fucosyltransferase in Cancer. Kayla Bastian, et al. Int J Mol Sci. 2021 Jan;22(1):455. PMC7795606, F2
Candidate Homo sapiens genes, from OCR of the figure and alias matching: GMDS

Caption: The sythetic pathway for GDP-fucose. GDP-fucose, an essential component of core fucosyaltion is produced by two different pathways within the cell. The predominat de novo pathway relies on GMD and FX proteins. Adapted from [].
